Renin-2-Precursors (cpd28089) in ModelSEED biochemistry

Synonyms: a renin-2 precursor

MetaCyc Renin-2-Precursors

Consumed in:
- Renin-2-Precursors <=> Renin-2-heavy-chains + Renin-2-light-chains (rxn18088, EC 3.4.21.119)
- H2O + Renin-2-Precursors <=> Renin-2-heavy-chains + Renin-2-light-chains (rxn46107, EC 3.4.21.119)